Dysf (MGI:MGI:1349385)
GO-CAM causal activity model. Organism: Mus musculus.

Annotated activities:
- Dysf has alpha-tubulin binding; input Tuba1b [PMID 20405035]
- Dysf has alpha-tubulin binding; input Tuba4a [PMID 20405035]
- Dysf has alpha-tubulin binding [PMID 20405035]
- Dysf has microtubule binding [PMID 20405035]
- Dysf acts causally upstream of or within monocyte activation involved in immune response [PMID 18276788]
- Dysf acts causally upstream of or within plasma membrane repair [PMID 24784578]
- Dysf acts causally upstream of or within negative regulation of gene expression (input Cdc42) [PMID 18276788]
- Dysf acts causally upstream of or within skeletal muscle tissue regeneration [PMID 19286669]
- Dysf acts causally upstream of or within skeletal muscle tissue development [PMID 22174839]
- Dysf acts causally upstream of or within positive regulation of cell adhesion [PMID 20724702]
- Dysf acts causally upstream of or within negative regulation of phagocytosis [PMID 18276788]
- Dysf acts causally upstream of or within negative regulation of protein polyubiquitination [PMID 20724702]
- Dysf acts causally upstream of or within negative regulation of phagocytosis (occurs in monocyte) [PMID 18276788]
- Dysf acts causally upstream of or within myotube differentiation [PMID 22174839]
- Dysf acts causally upstream of or within negative regulation of protein catabolic process [PMID 20724702]
- Dysf acts causally upstream of or within positive regulation of endothelial cell proliferation [PMID 20724702]
- Dysf acts causally upstream of or within lipid storage [PMID 24685690]
- Dysf acts causally upstream of or within glycerol metabolic process [PMID 24177035]
- Dysf acts causally upstream of or within negative regulation of protein binding [PMID 22174839]
- Dysf acts causally upstream of or within fat cell differentiation [PMID 24685690]
- Dysf acts causally upstream of or within negative regulation of tubulin deacetylation [PMID 22174839]
- Dysf acts causally upstream of or within cytokine production (occurs in myoblast) [PMID 19286669]
- Dysf acts causally upstream of or within positive regulation of neutrophil chemotaxis [PMID 19286669]
- Dysf acts causally upstream of or within negative regulation of gene expression (input Rac1) [PMID 18276788]
- Dysf acts causally upstream of or within T-tubule organization [PMID 24302765]
- Dysf acts causally upstream of or within macrophage activation involved in immune response [PMID 18276788]
- Dysf acts causally upstream of or within negative regulation of phagocytosis (occurs in macrophage) [PMID 18276788]
- Dysf acts causally upstream of or within regulation of calcium ion import [PMID 24302765]
- Dysf acts causally upstream of or within negative regulation of high voltage-gated calcium channel activity [PMID 24302765]
- Dysf acts causally upstream of or within negative regulation of microtubule depolymerization [PMID 22174839]
- Dysf acts causally upstream of or within angiogenesis [PMID 20724702]
- Dysf acts causally upstream of or within muscle cell development [PMID 24177035]
- Dysf acts causally upstream of or within cellular response to osmotic stress [PMID 24302765]
- Dysf has protein binding; input Capn3 [PMID 20405035]
- Dysf has protein binding; input Ahnak [PMID 20405035]
- Dysf has protein binding; input Pecam1 [PMID 20724702]
- Dysf has protein binding; input Parvb [PMID 20405035]
- Dysf has protein binding; input Anxa1 [PMID 20405035]
- Dysf has protein binding; input Ahnak; occurs in cell of skeletal muscle; occurs in skeletal muscle tissue [PMID 19380584]
- Dysf has protein binding; input Hdac6 [PMID 22174839]
- Dysf has protein binding; input Cav3; occurs in cell of skeletal muscle; occurs in skeletal muscle tissue [PMID 19380584]
- Dysf has protein binding; input Anxa2 [PMID 20405035]
- Dysf has protein binding; input Cav3 [PMID 20405035]
Other statements:
- Dysf (located in Golgi apparatus) [PMID 20724702]
- Dysf (located in T-tubule (part of cell of skeletal muscle; part of skeletal muscle tissue)) [PMID 16319126]
- Dysf (located in T-tubule) [PMID 24784578]
- Dysf (located in cytoplasm) [PMID 22174839]
- Dysf (located in membrane microdomain) [PMID 20724702]
- Dysf (located in microtubule) [PMID 20405035]
- Dysf (located in nucleus) [PMID 20724702]
- Dysf (located in plasma membrane) [PMID 20724702]
- Dysf (located in sarcolemma (part of cell of skeletal muscle; part of skeletal muscle tissue)) [PMID 16319126]
- Dysf (located in sarcolemma) [PMID 24784578]